Enzyme: ROS1 (ROS proto-oncogene 1, receptor tyrosine kinase)
Organism: Homo sapiens
Source: iPTMnet

Substrates (phosphorylation sites) (1):
- ROS1 (ROS proto-oncogene 1, receptor tyrosine kinase): Y2274 (UniProt); Y2334 (UniProt); PMID 12538861
